# Serine/threonine-protein kinase NIM1 (gene NIM1, UniProt Q8IY84, HMDBP08770)

Organism: Homo sapiens
EC: 2.7.11.1
General function: Involved in protein kinase activity
Specific function: ATP + a protein = ADP + a phosphoprotein
Domains: Pkinase (PF00069)

## Associated metabolites
Magnesium

## Gene Ontology
Function: protein serine/threonine kinase activity; protein kinase activity; adenyl ribonucleotide binding; binding; adenyl nucleotide binding; catalytic activity; purine nucleoside binding; nucleoside binding; kinase activity; atp binding; transferase activity, transferring phosphorus-containing groups; transferase activity
Process: metabolic process; protein amino acid phosphorylation; phosphorylation; phosphate metabolic process; phosphorus metabolic process; cellular metabolic process

## References
PMID 14702039, PMID 15489334, PMID 17344846, PMID 15733851